Stat2 (MGI:MGI:103039)
Organism: Mus musculus
Type: Gene Ontology causal activity model

Other statements:
- Stat2 (located in cytoplasm) [PMID 12634107]
- Stat2 (located in nucleus) [PMID 12634107]